Sodium Selenite
Oryzias latipes, Comparative Toxicogenomics Database, MeSH D018038

Effects on cell and tissue processes:
- Sodium Selenite affects bone development, in Embryo, Nonmammalian, Spine (PMID 39779229)
- Sodium Selenite affects embryo development, in Embryo, Nonmammalian (PMID 39779229)
- Sodium Selenite affects head development, in Embryo, Nonmammalian, Head (PMID 39779229)
